deoxynivalenol
Danio rerio, Comparative Toxicogenomics Database, MeSH C007262

Deoxynivalenol results in increased expression of mRNA:
- ccng1, cyp1a, sod1 (PMID 22975143)
